MNXR187530: glutamate formimidoyltransferase

Reaction: 5-formimidoyltetrahydrofolate + L-glutamate = a tetrahydrofolate + N-formimidoyl-L-glutamate
Not balanced or not checked.
Compounds:
- 5-formimidoyltetrahydrofolate (MNXM1108550; chebi:57456), C20H22N8O6, charge -2, SMILES N=CN1C2=C(N=C(N)NC2=O)NC[C@@H]1CNC1=CC=C(C(=O)N[C@@H](CCC(=O)[O-])C(=O)[O-])C=C1
- L-glutamate (MNXM741173; chebi:29985), C5H8NO4, charge -1, SMILES [NH3+][C@@H](CCC(=O)[O-])C(=O)[O-]
- a tetrahydrofolate (MNXM13027; metacycM:THF-GLU-N), C19H21N7O5*, charge -1, SMILES [*]C(=O)CC[C@H](NC(=O)C1=CC=C(NC[C@H]2CNC3=C(N2)C(=O)NC(N)=N3)C=C1)C(=O)[O-]
- N-formimidoyl-L-glutamate (MNXM496; chebi:58928), C6H9N2O4, charge -1, SMILES [NH2+]=CN[C@@H](CCC(=O)[O-])C(=O)[O-]
EC numbers: 2.1.2.5 (glutamate formimidoyltransferase)

The same reaction in each source database:
- ModelSEED rxn47589: L-Glutamate + 5-Formiminotetrahydrofolate = N-Formimino-L-glutamate + THF-GLU-N
